CGP 12177
Macaca fascicularis, Comparative Toxicogenomics Database, MeSH C033394

Effects on cell and tissue processes:
- CGP 12177 results in increased lipid catabolic process, in Adipose Tissue, Brown, Adipocytes, Brown (PMID 9024225)
